Mechanisms of extracellular signal-regulated kinase/cAMP response element-binding protein/brain-derived neurotrophic factor signal transduction pathway in depressive disorder.
Mechanisms of extracellular signal-regulated kinase/cAMP response element-binding protein/brain-derived neurotrophic factor signal transduction pathway in depressive disorder. Hongyan Wang, et al. Neural Regen Res. 2013 Mar 25;8(9):843-852. PMC4146087, Figure 1

The extracellular signal-regulated kinase (ERK) signaling cascade in the regulation of brain development[].Typically, ERK1/2 activation occurs downstream from the binding of a ligand (e.g., brain-derived neurotrophic factor) to a tyrosine kinase receptor (e.g., TrkB), leading to receptor autophosphorylation. Subsequently, the Shc domain binds to phosphorylated TrkB and recruits the Grb2-Sos complex to activate the G-protein Ras. Ras activates Raf to phosphorylate MEK1/2. Activated MEK1/2 phosphorylates and activates ERK1/2, which subsequently activates multiple target proteins in the cell cytosol and nucleus by phosphorylation. Several of these proteins are involved in the regulation of cellular events central to brain development, including proliferation, differentiation, cell survival, and synaptic plasticity.MEK: Mitogen-activated protein kinase/ERK kinase; TrkB: tropomyosin-receptor-kinase B.

Automatic matches of the figure's words to Homo sapiens gene names (unchecked): BDNF, GRB2, SHE
